LRRC36 (Homo sapiens): relations recorded in Comparative Toxicogenomics Database
Pathway Commons computed the links between genes from records about chemicals. Many just mean that two genes share a chemical or a treatment in the cited papers.

LRRC36 is affected by CGP 52608 [PMID 28238834]; N(alpha)-methyl-L-tryptophan [PMID 31054353]; benzo[a]pyrene [PMID 27901495]; crocidolite asbestos [PMID 29523930]; nickel atom [PMID 24768652, 25583101]; propanal [PMID 26079696]; rotenone [PMID 29955902]; silicon dioxide [PMID 25895662].
LRRC36 is in a complex with RORA.